Possible Homo sapiens genes, matched automatically to the figure's text: SNHG6, MIAT, DGCR8, FOXP2, CCND2, MYLK-AS1, TCF7L2, MEG3

Caption: LncRNAs regulate wilims tumor (WT) initiation and progression through modulating distinct signaling pathways. (A) lncRNA SNHG6 promote cell proliferation, migration and incursion, and inhibit cell apoptosis of WT by SNHG6/miR-15a/TAK1-JNK and SNHG6/miR-15a/Wnt-b-catenin signaling pathway; (B) lncRNA MIAT promote cell growth, migration and invasion of WT by regulating DGCR8 expression; (C) lncRNA HOX11-AS inhibits cell apoptosis and promotes cell cycle of WT via binding to FOXP2 and regulating CCND2 expression; (D) lncRNA MYLK-AS1 promotes cell proliferation and cell cycle via binding to TCF7L2 and regulating CCNE1 expression; (E) lncRNA MEG3 promotes WT cell growth and metastasis via modulating Wnt-b-catenin signaling pathway.
Paper: The Emerging Landscape of Long Non-Coding RNAs in Wilms Tumor. Qiang Liu. Front Oncol. 2021;11:780925. PMC8807488, F3
Pathway figure: Emerging Landscape of Long Non-Coding RNAs in Wilms Tumor
